Reaction: L-proline + N-terminal L-alpha-amino-acid residue = a peptide with an N-terminal L-proline + H2O
Mass and charge balanced.
Compounds:
- L-proline (MNXM114; chebi:60039), C5H9NO2, charge 0, SMILES O=C([O-])[C@@H]1CCC[NH2+]1
- N-terminal L-alpha-amino-acid residue (MNXM729029; chebi:78597), C2H4NO*2, charge 1, SMILES [*]C(=O)[C@H]([*])[NH3+]
- a peptide with an N-terminal L-proline (MNXM147424; metacycM:Protein-With-N-Terminal-Pro), C7H11N2O2*2, charge 1, SMILES [*]C(=O)[C@@H]([*])NC(=O)[C@@H]1CCC[NH2+]1
- H2O (WATER; mnx:WATER), H2O, charge 0, SMILES [H]O[H]

The same reaction in each source database:
- MetaCyc: a peptide with an N-terminal L-proline + H2O => L-proline + a peptide

Names: prolyl aminopeptidase
EC numbers: 3.4.11.5 (prolyl aminopeptidase)
Source identifiers: MetaCyc 3.4.11.5-RXN
MetaNetX MNXR115436
